Organism: Homo sapiens
Source: OmniPath curated lncRNA targets

Targets, direction not stated (1):
- RO60 (Ro60, Y RNA binding protein): lncrnadb; PMID 6164096

lncRNA: Y RNAs
